Pathway figure: Relevant signaling pathways deregulated in glioblastoma: receptor tyrosine kinase/PI3K/PTEN/AKT/mTOR pathway is shown in blue, CDKN2A/CDK4/6/ retinoblastoma is shown in green and p53/MDM2/p14ARF signaling pathway is shown in red
Paper: Somatic copy number alterations are associated with EGFR amplification and shortened survival in patients with primary glioblastoma. Lisandra Muñoz-Hidalgo, et al. Neoplasia. 2020 Jan;22(1):10-21. PMC6864306, Figure 5
Possible Homo sapiens genes, matched automatically to the figure's text: EGFR, PI3, PTEN, MTOR, LARGE1, CDK6, CDK4, CDKN2A, CDKN2B, MDM2

Caption: Relevant signaling pathways deregulated in glioblastoma: receptor tyrosine kinase/PI3K/PTEN/AKT/mTOR pathway is shown in blue, CDKN2A/CDK4/6/ retinoblastoma is shown in green and p53/MDM2/p14ARF signaling pathway is shown in red. Targets for LARGE1 and PARK2 novel alerations are indicated. Modified from Ohgaki et al. .
